Calcium – calmodulin activation of protein kinases

Organism: Plasmodium falciparum 3D7
Source: Malaria Parasite Metabolic Pathways (MPMP)

Proteins in the map:
- 1-phosphatidylinositol-4-phosphate kinase (EC 2.7.1.68): PF3D7_0110600 (phosphatidylinositol-4-phosphate 5-kinase)
- Calcium-dependent protein kinase (EC 2.7.11.1): PF3D7_0217500 (Calcium-dependent protein kinases; CDPK1); PF3D7_0610600 (calcium-dependent protein kinase 2); PF3D7_1103700 (casein kinase II beta chain); PF3D7_1108400 (casein kinase 2, alpha subunit); PF3D7_1136500 (casein kinase 1); PF3D7_1342400 (casein kinase II beta chain)
- Calcium-dependent protein kinase (EC 2.7.11.17): PF3D7_0310100 (calcium-dependent protein kinase 3, CDPK3); PF3D7_1423600 (calcium-dependent protein kinase, putative)
- calcium-dependent protein kinase (EC 2.7.11.1): PF3D7_1337800 (calcium-dependent protein kinase 5, CDPK5)
- Calmodulin: PF3D7_0414200 (calmodulin-like protein); PF3D7_0714400 (calmodulin, putative); PF3D7_1030800 (calmodulin, putative); PF3D7_1418300 (calmodulin, putative); PF3D7_1434200 (calmodulin); PF3D7_1444200 (EF-hand calcium-binding domain-containing protein, putative)
- calmodulin: PF3D7_1137700 (calcium-binding protein, putative)
- Cam-activated kinase (EC 2.7.11.17): PF3D7_0715300 (calcium/calmodulin-dependent protein kinase, putative); PF3D7_1104900 (calcium/calmodulin-dependent protein kinase, putative)
- Cam-activated kinase (EC 2.7.11.1): PF3D7_1238900 (protein kinase 2)
- phosphoinositide phospholipase C (EC 3.1.4.11): PF3D7_1013500 (phosphoinositide-specific phospholipase C)

Category: Biochemistry > Post-translational - Single amino acid modification
